opicapone
Homo sapiens, Comparative Toxicogenomics Database, MeSH C549349

Opicapone results in decreased activity of protein:
- UGT1A1, UGT1A10, UGT1A7, UGT1A8, UGT1A9 (PMID 35810997)
